Organism: Pseudomonas aeruginosa PAO1
Location: Cytoplasmic
General function: DNA integration
Specific function: DNA binding, nucleic acid binding

Gene Ontology:
Function: DNA binding; nucleic acid binding
Process: DNA integration

Protein: conserved hypothetical protein (PA2221)